A2M: pathway-derived functional interactions
Reactome functional interaction network. Organism: Homo sapiens.

A2M inhibits (-) [inhibition] APOA1, BMP1.
A2M is acted on by [expression control] NFKB1, RELA, STAT1, STAT3.
A2M is functionally linked, without direction, to [same complex, shared input] KLKB1, MMP1, MMP13, MMP3.